WDR44 (Homo sapiens): relations recorded in PhosphoSitePlus

WDR44 has its phosphorylation controlled by SGK3 [PMID 18452278, 20068231, 20736484, 21983960, 22499768, 23186163 and 5 more].